penicillin-binding protein 2B
KEGG ortholog K00687
Symbol: pbp2B, penA

Pathways
  Peptidoglycan biosynthesis (map00550)
  Metabolic pathways (map01100)
  beta-Lactam resistance (map01501)

Functional classification
  KEGG Orthology (KO) > Brite Hierarchies > Protein families: metabolism > Peptidoglycan biosynthesis and degradation proteins
  Peptidoglycan biosynthesis and degradation proteins > Peptidoglycan biosynthesis and degradation > DD-Transpeptidase (Class B PBP)

Cross-references
  COG: COG0768
  GO: 0008658

References
  Dowson CG et al. Extensive re-modelling of the transpeptidase domain of penicillin-binding protein 2B of a penicillin-resistant South African isolate of Streptococcus pneumoniae. Mol Microbiol 3:95-102 (1989) PMID:2654541
